SSB (Sjogren syndrome antigen B (autoantigen La))
Signalling relations curated in SPIKE. Organism: Homo sapiens.

Downstream: SSB regulates (effect not stated) TERT by physical interaction
Interacts with: IKBKE (Y2H) [PMID 17145710]; VHL (Y2H) [PMID 17145710]; YWHAZ [PMID 15161933]; NME2 (Y2H) [PMID 17145710]; TNFRSF14 (Y2H) [PMID 17145710]; PMVK (Y2H) [PMID 17145710, 17353931]; TRAF6 (Y2H) [PMID 17145710]; PRKAB1 (Y2H) [PMID 17145710]; RBM10 (IP) [PMID 16713569]; MAP3K14 (Y2H) [PMID 14743216, 17145710]; PUF60 (IP) [PMID 17353931]